# ginsenoside 20-O-glucosyltransferase
EC 2.4.1.363
Class: Transferases > Glycosyltransferases > Hexosyltransferases
Systematic name: UDP-alpha-D-glucose:(20S)-protopanaxadiol 20-O-glucosyltransferase (configuration-inverting)
Also called: UGT71A27 (gene name)

Reaction:
UDP-alpha-D-glucose + (20S)-protopanaxadiol = UDP + ginsenoside C-K

Reactions in KEGG:
UDP-glucose + Protopanaxadiol <=> UDP + Ginsenoside C-K (R12382)

Substrates:
UDP-alpha-D-glucose; (20S)-protopanaxadiol

Products:
UDP; ginsenoside C-K

Pathways:
Biosynthesis of various plant secondary metabolites (map00999)
Biosynthesis of secondary metabolites (map01110)

Comment:
The enzyme, characterized from the plant Panax ginseng, transfers a glucosyl moiety to the free C20(S)-OH group of dammarane derivative substrates, including protopanaxatriol, dammarenediol II, (20S)-ginsenoside Rh2, and (20S)-ginsenoside Rg3. It does not act on the 20R epimer of protopanaxadiol, or on ginsenosides that are glucosylated at the C-6 position, such as ginsenoside Rh1 or ginsenoside Rg2.

Orthologs:
ginsenoside 20-O-glucosyltransferase (UGTPg1, K23520)

History:
EC 2.4.1.363 created 2019

References:
Yan X et al. Production of bioactive ginsenoside compound K in metabolically engineered yeast. Cell Res 24:770-3 (2014) PMID:24603359
Wei W et al. Characterization of Panax ginseng UDP-Glycosyltransferases Catalyzing Protopanaxatriol and Biosyntheses of Bioactive Ginsenosides F1 and Rh1 in Metabolically Engineered Yeasts. Mol Plant 8:1412-24 (2015) PMID:26032089
